Organism: Agrobacterium tumefaciens str. C58 (Cereon)
Source: RegPrecise 3
Regulator type: RNA regulatory element
Size: 12 genes in 3 operons
Method: comparative genomics reconstruction; positions are relative to the first gene's start codon

Regulated operons:
- thiB-thiP-thiQ. Element: TCTTGATCTAACGGG... at -149 (score 67.4). Genes: thiB (Atu2714): Thiamin ABC transporter, substrate-binding component; thiP (Atu2713): Thiamin ABC transporter, transmembrane component; thiQ (Atu2712): Thiamin ABC transporter, ATPase component.
- thiX1-thiY1-thiM-thiE-thiD. Element: GCTCTTCCGAGGGGA... at -227 (score 74.3). Genes: thiX1 (Atu3286): Hydroxymethylpyrimidine ABC transporter, transmembrane component; thiY1 (Atu3287): Hydroxymethylpyrimidine ABC transporter, substrate-binding component; thiM (Atu3288): Hydroxyethylthiazole kinase (EC 2.7.1.50); thiE (Atu3289): Thiamin-phosphate pyrophosphorylase (EC 2.5.1.3); thiD (Atu3290): Phosphomethylpyrimidine kinase (EC 2.7.4.7).
- thiC-thiO-thiS-thiG. Element: GGCCATTCACCAGGG... at -208 (score 72.7). Genes: thiC (Atu2569): Thiamin biosynthesis protein ThiC; thiO (Atu2568): Glycine oxidase ThiO (EC 1.4.3.19); thiS (Atu2567): Thiamine biosynthesis protein ThiS; thiG (Atu2566): Thiazole biosynthesis protein ThiG.

Regulon: TPP regulon
Biological process: Thiamine biosynthesis
Effector: Thiamine pyrophosphate
Regulator family: RF00059
Regulog: TPP - Rhizobiales
